Glycan: (Gal)2 (GlcNAc)4 (Man)3 (Neu5Ac4Ac)1 (Asn)1
KEGG glycan G10931

[Properties]
- Mass: 1956.8 (Asn)
- Composition: (Gal)2 (GlcNAc)4 (Man)3 (Neu5Ac4Ac)1 (Asn)1

[Cross-references]
- CCSD
- GlyTouCan: G91508RU
- JCGGDB: JCGG-STR029085
